Regulon: L19_leader regulon
Species: Clostridium butyricum 5521
Database: RegPrecise 3
Biological process: Ribosome biogenesis
Regulator family: RF00556
Regulog: L19_leader - Clostridiaceae
Regulator type: RNA regulatory element
Size: 1 genes in 1 operons
Method: comparative genomics reconstruction; positions are relative to the first gene's start codon

Regulated operons:
Operon rplS
  Element: GGGCGTTCCTCTGTC... at -69 (score 24.5)
  rplS (CBY_0541): LSU ribosomal protein L19p
